# C1y-C8y:*-*:C1z+C2x+O1a-C8y+C8x+O1a; C1z-C8y:C6a-*:C1y+C2x+O1a-C8y+C8x+O1a
KEGG reaction class RC00271 (atom-type changes at the reaction centre, the different atoms and the matched atoms)

Substrate-product pairs:
4-Fluorocatechol / 4-Fluorocyclohexadiene-cis,cis-1,2-diol-1-carboxylate
cis-1,2-Dihydroxy-4-methylcyclohexa-3,5-diene-1-carboxylate / 4-Methylcatechol
4-Fluorocatechol / 5-Fluorocyclohexadiene-cis,cis-1,2-diol-1-carboxylate
Catechol / (1R,6S)-1,6-Dihydroxycyclohexa-2,4-diene-1-carboxylate
3,4-Dihydroxybenzoate / (3S,4R)-3,4-Dihydroxycyclohexa-1,5-diene-1,4-dicarboxylate

Reactions:
4-Fluorocyclohexadiene-cis,cis-1,2-diol-1-carboxylate + NAD+ <=> 4-Fluorocatechol + NADH + CO2 + H+ (R08113)
cis-1,2-Dihydroxy-4-methylcyclohexa-3,5-diene-1-carboxylate + NADP+ <=> 4-Methylcatechol + CO2 + NADPH + H+ (R05293)
5-Fluorocyclohexadiene-cis,cis-1,2-diol-1-carboxylate + NAD+ <=> 4-Fluorocatechol + NADH + CO2 + H+ (R08112)
(1R,6S)-1,6-Dihydroxycyclohexa-2,4-diene-1-carboxylate + NAD+ <=> Catechol + NADH + CO2 + H+ (R00813)
cis-1,2-Dihydroxy-4-methylcyclohexa-3,5-diene-1-carboxylate + NAD+ <=> 4-Methylcatechol + CO2 + NADH + H+ (R05292)
(3S,4R)-3,4-Dihydroxycyclohexa-1,5-diene-1,4-dicarboxylate + NAD+ <=> 3,4-Dihydroxybenzoate + CO2 + NADH + H+ (R01633)

Pathways:
Benzoate degradation (rn00362)
Fluorobenzoate degradation (rn00364)
Xylene degradation (rn00622)
Polycyclic aromatic hydrocarbon degradation (rn00624)
Metabolic pathways (rn01100)
Microbial metabolism in diverse environments (rn01120)
Degradation of aromatic compounds (rn01220)

Orthologs:
dihydroxycyclohexadiene carboxylate dehydrogenase [EC:1.3.1.25 1.3.1.-] (K05783)
1,2-dihydroxy-3,5-cyclohexadiene-1,4-dicarboxylate dehydrogenase [EC:1.3.1.53] (K18076)
